JWS Online model ratushny2


The SBML for this model was obtained from the BioModels database (BioModels ID: BIOMD0000000418) Biomodels notes: The plot corresponding to "SPF" in Figure 2f of the reference publication has been reproduced here. The data for the plot was obtained by simulating the model using Copasi v4.8 (Build 35) and plotted using gnuplot. JWS Online curation: This model was curated by reproducing the figures as described in the BioModels Notes. No additional changes were made.

Asymmetric positive feedback loops reliably control biological responses.

  • Alexander V Ratushny
  • Ramsey A Saleem
  • Katherine Sitko
  • Stephen A Ramsey
  • John D Aitchison
Mol. Syst. Biol. 2012; 8 : 577
Abstract
Positive feedback is a common mechanism enabling biological systems to respond to stimuli in a switch-like manner. Such systems are often characterized by the requisite formation of a heterodimer where only one of the pair is subject to feedback. This ASymmetric Self-UpREgulation (ASSURE) motif is central to many biological systems, including cholesterol homeostasis (LXRα/RXRα), adipocyte differentiation (PPARγ/RXRα), development and differentiation (RAR/RXR), myogenesis (MyoD/E12) and cellular antiviral defense (IRF3/IRF7). To understand why this motif is so prevalent, we examined its properties in an evolutionarily conserved transcriptional regulatory network in yeast (Oaf1p/Pip2p). We demonstrate that the asymmetry in positive feedback confers a competitive advantage and allows the system to robustly increase its responsiveness while precisely tuning the response to a consistent level in the presence of varying stimuli. This study reveals evolutionary advantages for the ASSURE motif, and mechanisms for control, that are relevant to pharmacologic intervention and synthetic biology applications.

Compartments (id, dimensions, size)
univ 3.0 1.0
Species (id, initial quantity, compartment)
P 0.0 univ

Reactions (id, equation, then rate law)
___r1 ∅ > P

ks * (k0 + pow(dspspkd / ka, h)) / (1 + pow(dspspkd / ka, h))
___r2 P > ∅

__RATE__ * P

Global parameters

Id Value
Kd 0.00001
Ksp 0.001
dspksp 0.0
dspspkd 0.0
h 2.0
k0 0.1
ka 40.0
ks 10.0
ku 0.1
s 1000.0

Local parameters

Id Value Reaction
__RATE__ 0.1 ___r2

Assignment rules

dspspkd = Kd / 2.0 * (1.0 + 2.0 * dspksp / Kd - pow(pow(1.0 + 2.0 * dspksp / Kd, 2.0) - 4.0 * pow(dspksp, 2.0) / pow(Kd, 2.0), 0.5))
dspksp = Ksp / 2.0 * (1.0 + (s + P * univ) / Ksp - pow(pow(1.0 + (s + P * univ) / Ksp, 2.0) - 4.0 * s * P * univ / pow(Ksp, 2.0), 0.5))

Rate rules

Algebraic rules

Trigger Assignments